# Ethanol Glycine Agonist Action Pathway (SMP0126452, PW128050)

Organism: Homo sapiens
Category: Metabolite Pathway / Drug Action

## Summary
Ethanol, commonly seen in the form of various alcohols as well as hand sanitizer, is a drug that is injected intrathecally. Ethanol's effects are mainly seen in the brain where it binds to many receptors. The main effects are seen by the binding to GABA receptors, glycine receptors, and glutamate receptors. Ethanol agonizes glycine receptors, where glycine binds to the alpha subunit. This causes an influx of chlorine ions which hyperpolarizes the neuron. Glycine receptors are present mainly in the spinal cord and brain stem where they control motor function. Therefore, the sedative effect of ethanol activating glycine receptors causes a decrease in motor control. Glycine can also activate GABA receptors if released into the same area, having the same effect on them as GABA.

## Proteins
Vesicular inhibitory amino acid transporter (SLC32A1, Q9H598); Voltage-dependent P/Q-type calcium channel subunit alpha-1A (CACNA1A, O00555); Glycine receptor subunit beta (GLRB, P48167); Glycine receptor subunit alpha-2 (GLRA2, P23416); Transporter

## Genes in the diagram
SLC25A38

## Compounds and other labels in the diagram
Calcium; Chloride ion; Ethanol; Glycine

## References
PMID 29126136, PMID 21163614, PMID 21044637, PMID 9452448, PMID 12031963, PMID 14702039, PMID 11780052, PMID 2155780, PMID 9674912, PMID 15302677, PMID 9676428